EC 1.14.11.69: [histone H3]-trimethyl-L-lysine36 demethylase (BRENDA) (part 2 of 4)

Inhibitors (-):
- 4-biphenylalanine- and 3-phenyltyrosine-derived hydroxamic acids are inhibitors of the JumonjiC-domain-containing histone demethylase KDM4A, synthesis and chemical modifications on the lead structure and biochemical evaluation, structure-activity relationships, overview. For KDM4A inhibition, the best compounds are those bearing a biphenylalanine cap (both configurations) with an additional hydroxamic acid moiety, a C8 alkyl chain as spacer, and an N-alkylated warhead for the selectivity against hydroxamate-based histone deacetylases, HDACs, methyl 3-[hydroxy-[8-[[(1S)-2-(hydroxyamino)-2-oxo-1-[(4-phenylphenyl)methyl]ethyl]amino]-8-oxo-octanoyl]amino]propanoate and 3-[hydroxy-[8-[[(1R)-2-(hydroxyamino)-2-oxo-1-[(4-phenylphenyl)methyl]ethyl]amino]-8-oxo-octanoyl]amino]propanoic acid. Effect of inhibitors compounds methyl (2S)-2-[[7-[hydroxy-(3-methoxy-3-oxo-propyl)amino]-7-oxo-heptanoyl]amino]-3-(4-phenylphenyl)propanoate, 3-[hydroxy-[7-[[(1S)-2-methoxy-2-oxo-1-[(4-phenylphenyl)methyl]ethyl]amino]-7-oxo-heptanoyl]amino]propanoic acid, methyl (2S)-2-[[8-[hydroxy-(3-methoxy-3-oxo-propyl)amino]-8-oxo-octanoyl]amino]-3-(4-phenylphenyl)propanoate, and 3-[hydroxy-[8-[[(1S)-2-methoxy-2-oxo-1-[(4-phenylphenyl)methyl]ethyl]amino]-8-oxo-octanoyl]amino]propanoic acid on on cell proliferation of KYSE-150 and HL-60 cells. Cell-permeable derivatives clearly show a demethylase-inhibition-dependent antiproliferative effect against HL-60 human promyelocytic leukemia cells; Homo sapiens [Morera 2016]
- expression of GTT1, UGX2, CTT1, and HSP26 is highly induced by H2O2 treatment and causes the dissociation of Rph1 from the promoters of these genes; Saccharomyces cerevisiae [Liang 2011a]
- structures of JMJD2A-Ni(II)-Zn(II) inhibitor complexes bound to tri-, di- and monomethyl forms of H3K9 and the trimethyl form of H3K36, overview; Homo sapiens [Ng 2007]
- 2-(2-((chroman-6-ylmethyl)amino)pyrimidin-4-yl)isonicotinic acid; Homo sapiens [Morera 2016]
- 3-(9-(dimethylamino)-N-hydroxynonanamido)propanoic acid; Homo sapiens [Morera 2016]
- 3-[hydroxy-[5-[[(1R)-2-(hydroxyamino)-2-oxo-1-[(4-phenylphenyl)methyl]ethyl]amino]-5-oxo-pentanoyl]amino]propanoic acid; Homo sapiens [Morera 2016]
- 3-[hydroxy-[5-[[(1S)-2-(hydroxyamino)-2-oxo-1-[(4-phenylphenyl)methyl]ethyl]amino]-5-oxo-pentanoyl]amino]propanoic acid; Homo sapiens [Morera 2016]
- 3-[hydroxy-[7-[[(1S)-2-methoxy-2-oxo-1-[(4-phenylphenyl)methyl]ethyl]amino]-7-oxo-heptanoyl]amino]propanoic acid; Homo sapiens [Morera 2016]
- 3-[hydroxy-[8-[[(1R)-2-(hydroxyamino)-2-oxo-1-[(4-phenylphenyl)methyl]ethyl]amino]-8-oxo-octanoyl]amino]propanoic acid; Homo sapiens [Morera 2016]
- 3-[hydroxy-[8-[[(1S)-2-(hydroxyamino)-2-oxo-1-[(4-phenylphenyl)methyl]ethyl]amino]-8-oxo-octanoyl]amino]propanoic acid; Homo sapiens [Morera 2016]
- 3-[hydroxy-[8-[[(1S)-2-methoxy-2-oxo-1-[(4-phenylphenyl)methyl]ethyl]amino]-8-oxo-octanoyl]amino]propanoic acid; Homo sapiens [Morera 2016]
- 5-tetrazolyl acetohydrazide; Homo sapiens [Morera 2016]
- 8-(4-(2-(4-(3,5-dichlorophenyl)piperidin-1-yl)ethyl)-1H-pyrazol-1-yl)pyrido[3,4-d]pyrimidin-4(3H)-one; Homo sapiens [Morera 2016]
- 8-(hydroxyamino)-N-[(1S)-2-(hydroxyamino)-2-oxo-1-[(4-phenylphenyl)methyl]ethyl]-8-oxo-octanamide; Homo sapiens [Morera 2016]
- Co2+ (has an activating on multiple histone modifications at the global level. Cobalt ions significantly increase global histone H3K4me3, H3K9me2, H3K9me3, H3K27me3 and H3K36me3, as well as uH2A and uH2B and decreases acetylation at histone H4 (AcH4) in vivo. Cobalt ions increase H3K9me3 and H3K36me3 by inhibiting histone demethylation process in vivo. And cobalt ions directly inhibit demethylase activity of JMJD2A in vitro. Cobalt ions do not increase the level of uH2A in the in vitro histone ubiquitinating assay and inhibit histone-deubiquitinating enzyme activity in vitro); Homo sapiens [Li 2009]
- H2O2 (loss of KDM4A activity in hypoxia resulting in changes to global histone lysine methylation); Homo sapiens [Hancock 2017]
- methyl (2S)-2-[[4-[3-(hydroxyamino)-3-oxo-propyl]benzoyl]amino]-3-(4-phenylphenyl)propanoate; Homo sapiens [Morera 2016]
- methyl (2S)-2-[[7-(hydroxyamino)-7-oxo-heptanoyl]amino]-3-(4-phenylphenyl)propanoate; Homo sapiens [Morera 2016]
- methyl (2S)-2-[[7-[hydroxy-(3-methoxy-3-oxo-propyl)amino]-7-oxo-heptanoyl]amino]-3-(4-phenylphenyl)propanoate; Homo sapiens [Morera 2016]
- methyl (2S)-2-[[8-[hydroxy-(3-methoxy-3-oxo-propyl)amino]-8-oxo-octanoyl]amino]-3-(4-phenylphenyl)propanoate; Homo sapiens [Morera 2016]
- methyl (S)-3-(2'-chloro-6-hydroxy-[1,1'-biphenyl]-3-yl)-2-(8-(hydroxyamino)-8-oxooctanamido)propanoate; Homo sapiens [Morera 2016]
- methyl (S)-3-(3'-cyano-6-hydroxy-[1,1'-biphenyl]-3-yl)-2-(8-(hydroxyamino)-8-oxooctanamido)propanoate; Homo sapiens [Morera 2016]
- methyl (S)-3-(3'-fluoro-6-hydroxy-[1,1'-biphenyl]-3-yl)-2-(8-(hydroxyamino)-8-oxooctanamido)propanoate; Homo sapiens [Morera 2016]
- methyl (S)-3-(4'-chloro-6-hydroxy-[1,1'-biphenyl]-3-yl)-2-(8-(hydroxyamino)-8-oxooctanamido)propanoate; Homo sapiens [Morera 2016]
- methyl (S)-3-(4'-cyano-6-hydroxy-[1,1'-biphenyl]-3-yl)-2-(8-(hydroxyamino)-8-oxooctanamido)propanoate; Homo sapiens [Morera 2016]
- methyl (S)-3-(4'-fluoro-6-hydroxy-[1,1'-biphenyl]-3-yl)-2-(8-(hydroxyamino)-8-oxooctanamido)propanoate; Homo sapiens [Morera 2016]
- methyl (S)-3-(6-hydroxy-[1,1'-biphenyl]-3-yl)-2-(8-(hydroxyamino)-8-oxooctanamido)propanoate; Homo sapiens [Morera 2016]
- methyl (S)-3-([1,1'-biphenyl]-4-yl)-2-(8-(hydroxyamino)-8-oxooctanamido)propanoate; Homo sapiens [Morera 2016]
- methyl 3-(3'-chloro-6-hydroxy-[1,1'-biphenyl]-3-yl)-2-(8-(hydroxyamino)-8-oxooctanamido)propanoate; Homo sapiens [Morera 2016]
- methyl 3-[hydroxy-[8-[[(1S)-2-(hydroxyamino)-2-oxo-1-[(4-phenylphenyl)methyl]ethyl]amino]-8-oxo-octanoyl]amino]propanoate; Homo sapiens [Morera 2016]
- N-[(1S)-2-(hydroxyamino)-2-oxo-1-[(4-phenylphenyl)methyl]ethyl]heptanamide; Homo sapiens [Morera 2016]
- N-oxalylglycine; Homo sapiens [Chen 2007]
- N-oxalylglycine (NOG, a nonreactive 2-OG analogue); Homo sapiens [Marmorstein 2009]
- N1-((3'-chloro-6-methoxy-[1,1'-biphenyl]-3-yl)methyl)-N8-hydroxyoctanediamide; Homo sapiens [Morera 2016]
- N1-(2-(3'-chloro-6-hydroxy-[1,1'-biphenyl]-3-yl)ethyl)-N8-hydroxyoctanediamide; Homo sapiens [Morera 2016]
- N1-(2-(3'-chloro-6-methoxy-[1,1'-biphenyl]-3-yl)ethyl)-N8-hydroxyoctanediamide; Homo sapiens [Morera 2016]
- Ni2+; Homo sapiens [Ng 2007]
- Ni2+ (substitutes for Fe(II) and inhibits the hydroxylation reaction); Homo sapiens [Marmorstein 2009]
- SW55 (a hydroxamate-based histone deacetylase (HDAC) inhibitor, slight inhibition); Homo sapiens [Morera 2016]
- tert-butyl (2S)-2-[[8-(hydroxyamino)-8-oxo-octanoyl]amino]-3-(4-phenylphenyl)propanoate; Homo sapiens [Morera 2016]
- tert-butyl (2S)-2-[[8-(hydroxyamino)-8-oxo-octanoyl]amino]-3-phenyl-propanoate; Homo sapiens [Morera 2016]
- Zn2+; Homo sapiens [Ng 2007]

IC50:
- 0.003 mM for 3-(9-(dimethylamino)-N-hydroxynonanamido)propanoic acid (pH 7.5, 37°C, recombinant enzyme); Homo sapiens [Morera 2016]
- 0.0068 mM for 3-[hydroxy-[8-[[(1R)-2-(hydroxyamino)-2-oxo-1-[(4-phenylphenyl)methyl]ethyl]amino]-8-oxo-octanoyl]amino]propanoic acid (pH 7.5, 37°C, recombinant enzyme); Homo sapiens [Morera 2016]
- 0.0068 mM for methyl 3-[hydroxy-[8-[[(1S)-2-(hydroxyamino)-2-oxo-1-[(4-phenylphenyl)methyl]ethyl]amino]-8-oxo-octanoyl]amino]propanoate (pH 7.5, 37°C, recombinant enzyme); Homo sapiens [Morera 2016]
- 0.0085 mM for 8-(hydroxyamino)-N-[(1S)-2-(hydroxyamino)-2-oxo-1-[(4-phenylphenyl)methyl]ethyl]-8-oxo-octanamide (pH 7.5, 37°C, recombinant enzyme); Homo sapiens [Morera 2016]
- 0.0136 mM for 3-[hydroxy-[8-[[(1S)-2-(hydroxyamino)-2-oxo-1-[(4-phenylphenyl)methyl]ethyl]amino]-8-oxo-octanoyl]amino]propanoic acid (pH 7.5, 37°C, recombinant enzyme); Homo sapiens [Morera 2016]
- 0.0143 mM for tert-butyl (2S)-2-[[8-(hydroxyamino)-8-oxo-octanoyl]amino]-3-(4-phenylphenyl)propanoate (pH 7.5, 37°C, recombinant enzyme); Homo sapiens [Morera 2016]
- 0.0145 mM for N1-((3'-chloro-6-methoxy-[1,1'-biphenyl]-3-yl)methyl)-N8-hydroxyoctanediamide (pH 7.5, 37°C, recombinant enzyme); Homo sapiens [Morera 2016]
- 0.0166 mM for N1-(2-(3'-chloro-6-methoxy-[1,1'-biphenyl]-3-yl)ethyl)-N8-hydroxyoctanediamide (pH 7.5, 37°C, recombinant enzyme); Homo sapiens [Morera 2016]
- 0.0171 mM for methyl (2S)-2-[[8-[hydroxy-(3-methoxy-3-oxo-propyl)amino]-8-oxo-octanoyl]amino]-3-(4-phenylphenyl)propanoate (pH 7.5, 37°C, recombinant enzyme); Homo sapiens [Morera 2016]
- 0.0188 mM for N1-(2-(3'-chloro-6-hydroxy-[1,1'-biphenyl]-3-yl)ethyl)-N8-hydroxyoctanediamide (pH 7.5, 37°C, recombinant enzyme); Homo sapiens [Morera 2016]
- 0.0254 mM for methyl (S)-3-([1,1'-biphenyl]-4-yl)-2-(8-(hydroxyamino)-8-oxooctanamido)propanoate (pH 7.5, 37°C, recombinant enzyme); Homo sapiens [Morera 2016]
- 0.0254 mM for SW55 (pH 7.5, 37°C, recombinant enzyme); Homo sapiens [Morera 2016]
- 0.0258 mM for methyl (2S)-2-[[4-[3-(hydroxyamino)-3-oxo-propyl]benzoyl]amino]-3-(4-phenylphenyl)propanoate (pH 7.5, 37°C, recombinant enzyme); Homo sapiens [Morera 2016]
- 0.0276 mM for methyl 3-(3'-chloro-6-hydroxy-[1,1'-biphenyl]-3-yl)-2-(8-(hydroxyamino)-8-oxooctanamido)propanoate (pH 7.5, 37°C, recombinant enzyme); Homo sapiens [Morera 2016]
- 0.029 mM for methyl (S)-3-(3'-fluoro-6-hydroxy-[1,1'-biphenyl]-3-yl)-2-(8-(hydroxyamino)-8-oxooctanamido)propanoate (pH 7.5, 37°C, recombinant enzyme); Homo sapiens [Morera 2016]
- 0.037 mM for 2-(2-((chroman-6-ylmethyl)amino)pyrimidin-4-yl)isonicotinic acid (pH 7.5, 37°C, recombinant enzyme); Homo sapiens [Morera 2016]
- 0.0371 mM for 3-[hydroxy-[8-[[(1S)-2-methoxy-2-oxo-1-[(4-phenylphenyl)methyl]ethyl]amino]-8-oxo-octanoyl]amino]propanoic acid (pH 7.5, 37°C, recombinant enzyme); Homo sapiens [Morera 2016]
- 0.0466 mM for 5-tetrazolyl acetohydrazide (pH 7.5, 37°C, recombinant enzyme); Homo sapiens [Morera 2016]
- 0.0476 mM for methyl (S)-3-(3'-cyano-6-hydroxy-[1,1'-biphenyl]-3-yl)-2-(8-(hydroxyamino)-8-oxooctanamido)propanoate (pH 7.5, 37°C, recombinant enzyme); Homo sapiens [Morera 2016]
- 0.0483 mM for methyl (S)-3-(4'-chloro-6-hydroxy-[1,1'-biphenyl]-3-yl)-2-(8-(hydroxyamino)-8-oxooctanamido)propanoate (pH 7.5, 37°C, recombinant enzyme); Homo sapiens [Morera 2016]
- 0.0522 mM for methyl (S)-3-(4'-fluoro-6-hydroxy-[1,1'-biphenyl]-3-yl)-2-(8-(hydroxyamino)-8-oxooctanamido)propanoate (pH 7.5, 37°C, recombinant enzyme); Homo sapiens [Morera 2016]
- 0.0548 mM for methyl (S)-3-(4'-cyano-6-hydroxy-[1,1'-biphenyl]-3-yl)-2-(8-(hydroxyamino)-8-oxooctanamido)propanoate (pH 7.5, 37°C, recombinant enzyme); Homo sapiens [Morera 2016]
- 0.056 mM for methyl (2S)-2-[[7-[hydroxy-(3-methoxy-3-oxo-propyl)amino]-7-oxo-heptanoyl]amino]-3-(4-phenylphenyl)propanoate (pH 7.5, 37°C, recombinant enzyme); Homo sapiens [Morera 2016]
- 0.0563 mM for methyl (S)-3-(2'-chloro-6-hydroxy-[1,1'-biphenyl]-3-yl)-2-(8-(hydroxyamino)-8-oxooctanamido)propanoate (pH 7.5, 37°C, recombinant enzyme); Homo sapiens [Morera 2016]
- 0.0606 mM for 3-[hydroxy-[7-[[(1S)-2-methoxy-2-oxo-1-[(4-phenylphenyl)methyl]ethyl]amino]-7-oxo-heptanoyl]amino]propanoic acid (pH 7.5, 37°C, recombinant enzyme); Homo sapiens [Morera 2016]
- 0.0703 mM for 3-[hydroxy-[5-[[(1S)-2-(hydroxyamino)-2-oxo-1-[(4-phenylphenyl)methyl]ethyl]amino]-5-oxo-pentanoyl]amino]propanoic acid (pH 7.5, 37°C, recombinant enzyme); Homo sapiens [Morera 2016]
- 0.0706 mM for methyl (2S)-2-[[7-(hydroxyamino)-7-oxo-heptanoyl]amino]-3-(4-phenylphenyl)propanoate (pH 7.5, 37°C, recombinant enzyme); Homo sapiens [Morera 2016]
- 0.0939 mM for methyl (S)-3-(6-hydroxy-[1,1'-biphenyl]-3-yl)-2-(8-(hydroxyamino)-8-oxooctanamido)propanoate (pH 7.5, 37°C, recombinant enzyme); Homo sapiens [Morera 2016]
- 0.2 mM for 3-[hydroxy-[5-[[(1R)-2-(hydroxyamino)-2-oxo-1-[(4-phenylphenyl)methyl]ethyl]amino]-5-oxo-pentanoyl]amino]propanoic acid (pH 7.5, 37°C, recombinant enzyme); Homo sapiens [Morera 2016]
- 0.2 mM for N-[(1S)-2-(hydroxyamino)-2-oxo-1-[(4-phenylphenyl)methyl]ethyl]heptanamide (pH 7.5, 37°C, recombinant enzyme); Homo sapiens [Morera 2016]
- 0.201 mM for tert-butyl (2S)-2-[[8-(hydroxyamino)-8-oxo-octanoyl]amino]-3-phenyl-propanoate (pH 7.5, 37°C, recombinant enzyme); Homo sapiens [Morera 2016]

KM:
- binding affinities of c-Rph1 with H3K36 and H3K9 peptides, overview; Saccharomyces cerevisiae [Chang 2010]
- 0.32 mM for [histone H3]-N6,N6,N6-trimethyl-L-lysine 36 (pH 7.3, 37°C, recombinant enzyme); Homo sapiens [Couture 2007]
- 0.32 mM for [histone H3]-N6,N6,N6-trimethyllysine36 (pH 7.3, 37°C); Homo sapiens [Couture 2007]

kcat:
- 0.000217 s-1 for [histone H3]-N6,N6,N6-trimethyl-L-lysine 36 (pH 7.3, 37°C, recombinant enzyme); Homo sapiens [Couture 2007]
- 0.00022 s-1 for [histone H3]-N6,N6,N6-trimethyllysine36 (pH 7.3, 37°C); Homo sapiens [Couture 2007]

kcat/KM:
- 0.00068 mM-1 s-1 for [histone H3]-N6,N6,N6-trimethyl-L-lysine 36 (pH 7.3, 37°C, recombinant enzyme); Homo sapiens [Couture 2007]
- 0.0069 mM-1 s-1 for [histone H3]-N6,N6,N6-trimethyllysine36 (pH 7.3, 37°C); Homo sapiens [Couture 2007]

Function:
- Rph1 is a labile protein, and Rad53 negatively modulates Rph1 protein level. The JmjN domain is important in maintaining protein stability and the repressive effect of Rph1. Binding motif 5'-CCCCTWA-3', which resembles the stress response element, is overrepresented in the promoters of Rph1-repressed genes. JmjN and ZF domains of Rph1 are required for its function. Rph1 binds to gene promoters and is dissociated with DNA damage; Saccharomyces cerevisiae [Liang 2011a]
- a modest increase in global H3K36me3 levels is compatible with viability, fertility, and the expression of most genes, whereas decreased H3K36me3 levels are detrimental in males; Drosophila melanogaster [Crona 2013]
- cellular demethylase activity of KDM4A demonstrates a graded response to oxygen concentration in U2OS cells. Analysis of the H3K27me3 (cf. EC 1.14.11.68) mark shows loss of this mark upon overexpression of KDM4A in normoxia, with a graded response to oxygen similar to that seen for H3K9me3, although less-pronounced. H3K27me3 is not a canonical substrate for KDM4A, hence, loss of this mark cannot be directly attributed to catalytic KDM4A activity. Effect of oxygen availability on the activity of the KDM4 subfamily member KDM4A, overview. A high level of O2 sensitivity both with isolated protein and in cells is observed; Homo sapiens [Hancock 2017]
- enzyme structure-function relationships and substrate selectivity, comparisons of KDM4 enzymes, overview; Homo sapiens [Hillringhaus 2011]
- in H3K9me3- and H3K36me3-enzyme complexes, the peptides bind in the same directionality within the substrate binding cleft of JMJD2A, depositing the trimethyllysines into the active site. The majority of the interactions between the enzyme and H3 peptides involve hydrogen bond and van der Waals interactions with the backbone atoms in the substrates. The residues N-terminal to the trimethyllysines adopt a similar beta-strand-like conformation, while the C-terminal residues in the peptides adopt distinct binding modes. Mono-, di-, and trimethyllysines bind within a methylammonium binding pocket adjacent to the Fe(II) and 2-oxoglutarate binding sites in JMJD2A. This pocket is lined with an array of oxygen atoms that participate in direct contacts with zeta-methyl groups of the trimethylated substrate. Structure-activity analysis, overview; Homo sapiens [Marmorstein 2009]
- interaction between JMJD2A and substrate peptides largely involves the main chains of the enzyme and the peptide. The peptide-binding specificity is primarily determined by the primary structure of the peptide, which explains the specificity of JMJD2A for methylated H3K9 and H3K36 instead of other methylated residues such as H3K27. The specificity for a particular methyl group is affected by multiple factors, such as space and the electrostatic environment in the catalytic center of the enzyme. Mechanisms and specificity of histone demethylation, overview. Residues Q86, N88, D135, and Y175 are involved in the interaction with the peptide, whereas residues Y177, N290, S288, and T289 are involved in methyl group binding. K241 is proposed to recruit the O2 molecule into the catalytic center. Glycine residues at +3 or +4 in the substrate are essential for substrate specificity; Homo sapiens [Chen 2007]
- residue S288 modulates the methylation-state specificities of JMJD2 enzymes and other trimethyllysine-specific JmjC HDMs. The mechanisms by which JMJD2A discriminates against the demethylation of H3K4me and H4K20me. An alignment of the H3K4, H3K9, H3K36 and H4K20 methylation sites reveals substantial sequence diversity among the methylation motifs. The methylammonium-binding pocket is composed of the carbonyl oxygen of Gly170, the hydroxyl groups of Tyr177 and Ser288, and the carboxylate side chain of Glu190. Active site site structure with bound substrate, overview; Homo sapiens [Couture 2007]
- the mechanism for achieving methylation state selectivity involves the orientation of the substrate methyl groups towards a ferryl intermediate. Active site structure and mechanism of JMJD2A, overview; Homo sapiens [Ng 2007]
- evolution (JMJD2A is a JmjC histone demethylase (HDM)); Homo sapiens [Couture 2007]
- evolution (KDM4A belongs to the KDM4 family); Homo sapiens [Black 2013]
- evolution (Rph1 is a histone demethylase containing a Jumonji C (JmjC) domain and belongs to the C2H2 zinc-finger protein family); Saccharomyces cerevisiae [Liang 2011a]
- evolution (enzyme CG15835 shows higher identity to mammalian JMJD2D (40%) than to any of the other mammalian JMJD2 isoforms (22%)); Drosophila melanogaster [Lloret-Llinares 2008]
- evolution (enzyme CG33182 shows higher identity to mammalian JMJD2D (40%) than to any of the other mammalian JMJD2 isoforms (22%)); Drosophila melanogaster [Lloret-Llinares 2008]
- evolution (the Drosophila melanogaster HDM gene Dmel\Kdm4A is a homologue of the human JMJD2 family. Dmel\JHMD1, Dmel\JHMD2, and Dmel\Kdm4A are each highly conserved with their human homologue counterparts); Drosophila melanogaster [Lorbeck 2009]
- evolution (the enzyme belongs to the Jmjd2 family of H3K9/H3K36 histone demethylases); Mus musculus [Pedersen 2016]
- evolution (the enzyme belongs to the KDM2-8 family, KDM4 (also known as JMJD2) subfamily, which divided into five isoforms A-E); Homo sapiens [Morera 2016]
- evolution (the enzyme belongs to the KDM4/JmjC demethylase histone demethylase family. The selectivity of KDM4 enzymes is determined by multiple interactions within the catalytic domain but outside the active site. All KDM4 subfamily members have highly conserved residues lining the methylammonium-binding pocket. The exceptions are Ser288A/Ser-289B/Ser290C and Thr289A/Thr290B/Thr291C in KDM4A, B, and C, which are substituted by Ala287D/Ala289E/Ala286F and Ile288D/Ile290E/Ile287F in KDM4D-F, respectively. Evolutionary analysis of the KDM4 demethylase subfamily); Homo sapiens [Hillringhaus 2011]
- evolution (the enzyme belongs to the KDM4/JmjC demethylase histone demethylase family. The selectivity of KDM4 enzymes is determined by multiple interactions within the catalytic domain but outside the active site. Evolutionary analysis of the KDM4 demethylase subfamily); Homo sapiens [Hillringhaus 2011]
- evolution (the enzyme encoded by gene AN1060 (designated as kdmA) is a member of the mammalian KDM4 family of proteins (also known as JHDM3/JMJD2 in mammals)); Aspergillus nidulans [Gacek-Matthews 2015]
- evolution (the human KDM4 family consists of four members, KDM4A-D (also known as JMJD2A-D). These enzymes specifically catalyze the demethylation of H3K9me3/me2, H3K36me2/me3 and H1.4K26me2/me3 in a Fe2+ and 2-oxoglutarate-dependent manner. Besides the catalytic JmjC domain, KDM4 demethylases contain the JmjN domain, which is also required for the demethylase activity. In addition, all KDM4 members, except the shortest KDM4D protein, contain two Plant homeodomain (PHD) and two Tudor domains. Gene KDM4D is Y chromosome-encoded and a truncated enzyme variant compared to KDM4A-C); Homo sapiens [Kupershmit 2014]
- evolution (the human KDM4 family consists of four members, KDM4A-D (also known as JMJD2A-D). These enzymes specifically catalyze the demethylation of H3K9me3/me2, H3K36me2/me3 and H1.4K26me2/me3 in a Fe2+ and 2-oxoglutarate-dependent manner. Besides the catalytic JmjC domain, KDM4 demethylases contain the JmjN domain, which is also required for the demethylase activity. In addition, all KDM4 members, except the shortest KDM4D protein, contain two Plant homeodomain (PHD) and two Tudor domains. PHD and Tudor domains are not required for KDM4 enzymatic activity. Gene KDM4D is Y chromosome-encoded and a truncated enzyme variant compared to KDM4A-C); Homo sapiens [Kupershmit 2014]
- malfunction (KDM4A/JMJD2A overexpression leads to localized copy gain of 1q12, 1q21, and Xq13.1 without global chromosome instability, KDM4A-amplified tumors have increased copy gains for these same regions. 1q12h copy gain occurs within a single cell cycle, requires S phase, and is not stable but is regenerated each cell division. Sites with increased copy number are rereplicated and have increased KDM4A, MCM, and DNA polymerase occupancy. Suv39h1/KMT1A or HP1gamma overexpression suppresses the copy gain, whereas H3K9/K36 methylation interference promotes gain. Overexpression of a chromatin modifier results in site-specific copy gains); Homo sapiens [Black 2013]
- malfunction (Pim1 knockdown and P21(WAF1/Cip1) overexpression fully abrogates the oncogenic function of JMJD2A. A 39KD JMJD2A transcript, JMJD2ADELTA, is significantly increased in JMJD2A or miR372 overexpressing Hep3B cell line); Homo sapiens [An 2017]
- malfunction (changes in RENT component recruitment at NTS regions due to loss of H3 methylases or demethylases); Saccharomyces cerevisiae [Ryu 2014]
- malfunction (disruption of Dmel\Kdm4A results in a reduction of the male life span and a male-specific wing extension/twitching phenotype that occurs in response to other males and is reminiscent of an inter-male courtship phenotype involving the courtship song, phenotypes overview. Certain genes associated with each of these phenotypes are significantly downregulated in response to Dmel\Kdm4A loss, most notably the longevity associated Hsp22 gene and the male sex-determination fruitless gene); Drosophila melanogaster [Lorbeck 2009]
- malfunction (dysregulated expression of KDM4A-D family promotes chromosomal instabilities); Homo sapiens [Kupershmit 2014]
- malfunction (dysregulated expression of KDM4A-D family promotes chromosomal instabilities. Dysregulation of KDM4C expression promotes mitotic chromosome missegregation. KDM4B-C members are overexpressed in several types of human cancer and its depletion impairs cancer cell proliferation); Homo sapiens [Kupershmit 2014]
- malfunction (dysregulated expression of KDM4A-D family promotes chromosomal instabilities. KDM4B-C members are overexpressed in several types of human cancer and its depletion impairs cancer cell proliferation); Homo sapiens [Kupershmit 2014]
- malfunction (enzyme mutants show 99 misregulated genes in first instar larvae. dKDM4A overexpression results in a global decrease in H3K36me3 levels and male lethality, which might be caused by impaired dosage compensation); Drosophila melanogaster [Crona 2013]
- malfunction (histone H3K36A mutant shows increased UV sensitivity. Deletion of rph1 leads to approximately 2fold enhancement of PHR1 under normal conditions. Overexpression of Rph1 reduces the expression of PHR1 and increased UV sensitivity. The catalytically deficient mutant H235A of Rph1 diminishes the repressive transcriptional effect on PHR1 expression, which indicates that histone demethylase activity contributes to transcriptional repression); Saccharomyces cerevisiae [Liang 2011a]
- malfunction (knocking down JMJD2B expression by siRNA in gastric and other cancer cells inhibits cell proliferation and/or induces apoptosis and elevates the expression of p53 and p21CIP1 proteins, mechanism of JMJD2B inhibition, overview. The enhanced p53 expression results from activation of the DNA damage response pathway); Homo sapiens [Li 2011]
- malfunction (lack of either Jmjd2a or Jmjd2b is compatible with embryonic stem cell self-renewal and embryonic development. Only specific genomic elements are affected upon loss of Jmjd2 function); Mus musculus [Pedersen 2016]
- malfunction (lack of either Jmjd2a or Jmjd2b is compatible with embryonic stem cell self-renewal and embryonic development. While individual Jmjd2 family members are dispensable for embryonic stem cell maintenance and embryogenesis, combined deficiency for specifically Jmjd2a and Jmjd2c leads to early embryonic lethality and impaired embryonic stem cell (ESC) self-renewal, with spontaneous differentiation towards primitive endoderm under permissive culture conditions, phenotype, overview. Only specific genomic elements are affected upon loss of Jmjd2 function. Loss of Jmjd2a and Jmjd2c has a drastic effect on ESC proliferation); Mus musculus [Pedersen 2016]
- malfunction (loss of JmjD2A function causes dramatic downregulation of neural crest specifier genes analyzed by multiplex NanoString and in situ hybridization. Cells overexpressing JmjD2A completely lack either H3K9me3 or H3K36me3 marks. Overexpression of JmjD2A in chicken fibroblasts specifically depletes H3K9me3 and H3K36me3. JmjD2A loss of function depletes Sox10 expression and expression of neural crest specifier genes Sox9, FoxD3, and Snail2, but not dorsal neural tube markers. JmjD2A knockdown inhibits demethylation of H3K9me3 on the Sox10 promoter); Gallus gallus [Strobl-Mazzulla 2010]
- malfunction (more than 75% of Rph1-regulated genes show increased expression in the rph1-deletion mutant); Saccharomyces cerevisiae [Liang 2011a]
- malfunction (mutations of the residues comprising the methylammonium-binding pocket abrogate demethylation by JMJD2A, with the exception of an S288A substitution, which augments activity, particularly toward H3K9me2); Homo sapiens [Couture 2007]
- malfunction (overexpression of CG15835 results in spreading of HP1 into euchromatin and a strong decrease on the levels of H3K9me3 and H3K36me3, while the levels of H3K4me3 and H3K27me3 are not significantly altered. Demethylase activity of dJMJD2(1)/CG15835 depends on the JmjC domain, as it is abolished by mutations that affect its catalytic activity. The single-point mutation H195A, mutating one of the Fe2+ binding residues, abolishes demethylase activity of dJMJD2(1)/CG15835); Drosophila melanogaster [Lloret-Llinares 2008]
- malfunction (overexpression of the histone lysine demethylase KDM4A is related to the pathology of several human cancers); Homo sapiens [Morera 2016]
- malfunction (the kdmA mutant shows a significant increase in H3K36me3 during primary metabolism at the aflR and ipnA locus and some slightly higher levels at the aptA genes, the mutant has reduced levels of sterigmatocystin compared to wild-type. Manipulation of kdmA expression reveals genetic and environmental interactions including lethality under light. Deletion of kdmA causes light lethality and sensitivity to oxidative stress during vegetative growth to chronic oxidative stress); Aspergillus nidulans [Gacek-Matthews 2015]
- metabolism (KDM4A possesses the potential to act as an oxygen sensor in the context of epigenetic regulation); Homo sapiens [Hancock 2017]
- metabolism (different roles of histone H3 methylases in regulating Net1/Sir2 recruitment to rDNA regions and the resultant rDNA silencing. In particular, both H3K4 and H3K79 methylation by Set1 and Dot1 positively regulate rDNA silencing, whereas H3K36 methylation by Set2 has the opposite effect); Saccharomyces cerevisiae [Ryu 2014]
- metabolism (exposure to Co2+ increases gene repression markers (H3K9me3, H3K27me3, H3K36me3, H3K9me2, uH2A and lack of AcH4), as well as gene activation markers (H3K4me3 and uH2B) in both A549 and Beas-2B cells. Cobalt ions increase H3K9me3 and H3K36me3 by inhibiting histone demethylation process in vivo); Homo sapiens [Li 2009]
- metabolism (many JmjC HDMs appear to function in the context of large multimeric complexes that govern their localization, transcriptional functions, and potentially their substrate specificity. In the case of certain JmjC enzymes, these complexes appear to be critical in conferring specificity for nucleosomal substrates); Homo sapiens [Marmorstein 2009]
- metabolism (the FBXO22-containing SCF E3 ubiquitin ligase complex controls the activity of KDM4A by targeting it for proteasomal turnover in a ubiquitin K48-dependent manner. FBXO22 functions as a receptor for KDM4A by recognizing its catalytic JmjN/JmjC domains via its intracellular signal transduction domain. Modulation of FBXO22 levels leads to increased or decreased levels of KDM4A, respectively. Changes in KDM4A abundance correlate with alterations in histone H3 lysine 9 and 36 methylation levels, and transcription of a KDM4A target gene, ASCL2); Homo sapiens [Tan 2011]
- physiological function (H3K36me3 acts as a barrier that prevents spreading of HP1 into euchromatin. Both H3K36 and H3K4 methylation associate to actively transcribed genes, suggesting that gene activity is a main determinant to delimit hetero- and euchromatic territories); Drosophila melanogaster [Lloret-Llinares 2008]
- physiological function (H3K36me3 acts as a barrier that prevents spreading of HP1 into euchromatin. Both H3K36 and H3K4 methylation associate to actively transcribed genes, suggesting that gene activity is a main determinant to delimit hetero- and euchromatic territories. dJMJD2(1)/CG15835 influences heterochromatin organization, but is excluded from heterochromatin. Overexpression of dJMJD2(1)/CG15835 does not affect the pattern of H3K9me2,3 at heterochromatin. dJMJD2(1)/CG15835 localizes to multiple euchromatic sites, where it mostly regulates H3K36me3, as its overexpression results in a strong decrease in the levels of H3K36me3. dJMJD2(1)/CG15835 regulates spreading of HP1); Drosophila melanogaster [Lloret-Llinares 2008]
- physiological function (H3K9me3 demethylase KDM4A/JMJD2A is able to increase accessibility and alter the replication timing at specific heterochromatic regions. KDM4A overexpression promotes copy gain of 1q12, 1q21, and Xq13.1 in cancer cells and results in site-specific copy gain of regions amplified in human tumors. These copy gains are not stably inherited but are generated transiently in each subsequent S phase and cleared by late G2. KDM4A is the only KDM4 family member that generated the gains in a catalytically dependent manner, copy gains are antagonized by coexpression of Suv39h1/KMT1A or HP1gamma, and promoted by H3K9 or H3K36 methylation interference. KDM4A associates with replication machinery and promotes rereplication of 1q12. KDM4A overexpression promotes chromatin state changes and recruitment of replication machinery. KDM4A-dependent 1q12h copy gain requires catalytic activity and Tudor domains, the KDM4A catalytic domain alone is insufficient to generate 1q12h gain); Homo sapiens [Black 2013]
- physiological function (JMJD2A accelerates malignant progression of liver cancer cells in vitro and in vivo. Mechanistically, JMJD2A promotes the expression and mature of pre-miR372 epigenetically. Notably, miR372 blocks the editing of 13th exon-introns-14th exon and forms a novel transcript (JMJD2ADELTA) of JMJD2A. Enzyme JMJD2A is overexpressed in cancer and inhibits repair of DNA damage by reducing homologous recombination repair. Histone H3K36 trimethylation (H3K36me3) is associated with carcinogenesis. Histone H3 demethylase JMJD2A promotes growth of liver cancer cells, via Pim1-ppRB1-CDK2-CycinE-C-myc pathway, through upregulating miR372, JMJD2A enhances miR372 expression epigenetically, mechanism, overview. In particular, JMJD2A inhibits P21 (WAF1/Cip1) expression by decreasing H3K9me3 dependent on JMJD2ADELTA. JMJD2A enhances Pim1 transcription by suppressing P21(WAF1/Cip1) involving altered histone H3 lysine 9 methylation. Furthermore, through increasing the expression of Pim1, JMJD2A facilitates the interaction among pRB, CDK2 and CyclinE which prompts the transcription and translation of oncogenic C-myc. JMJD2A may trigger the demethylation of Pim1); Homo sapiens [An 2017]

References:
[Chang 2010] Chang, Y.; Wu, J.; Tong, X.J.; Zhou, J.Q.; Ding, J. Crystal structure of the catalytic core of Saccharomyces cerevesiae histone demethylase Rph1: insights into the substrate specificity and catalytic mechanism (2010), Biochem. J., 433, 295-302.
[Crona 2013] Crona, F.; Dahlberg, O.; Lundberg, L.E.; Larsson, J.; Mannervik, M. Gene regulation by the lysine demethylase KDM4A in Drosophila (2013), Dev. Biol., 373, 453-463.
[Liang 2011a] Liang, C.Y.; Hsu, P.H.; Chou, D.F.; Pan, C.Y.; Wang, L.C.; Huang, W.C.; Tsai, M.D.; Lo, W.S. The histone H3K36 demethylase Rph1/KDM4 regulates the expression of the photoreactivation gene PHR1 (2011), Nucleic Acids Res., 39, 4151-4165.
[Hancock 2017] Hancock, R.L.; Masson, N.; Dunne, K.; Flashman, E.; Kawamura, A. The activity of JmjC histone lysine demethylase KDM4A is highly sensitive to oxygen concentrations (2017), ACS Chem. Biol., 12, 1011-1019 .
[Ryu 2014] Ryu, H.; Ahn, S. Yeast histone H3 lysine 4 demethylase Jhd2 regulates mitotic ribosomal DNA condensation (2014), BMC Biol., 12, 75 .
[Morera 2016] Morera, L.; Roatsch, M.; Fuerst, M.C.; Hoffmann, I.; Senger, J.; Hau, M.; Franz, H.; Schuele, R.; Heinrich, M.R.; Jung, M. 4-biphenylalanine- and 3-phenyltyrosine-derived hydroxamic acids as inhibitors of the JumonjiC-domain-containing histone demethylase KDM4A (2016), ChemMedChem, 11, 2063-2083 .
[Pedersen 2016] Pedersen, M.T.; Kooistra, S.M.; Radzisheuskaya, A.; Laugesen, A.; Johansen, J.V.; Hayward, D.G.; Nilsson, J.; Agger, K.; Helin, K. Continual removal of H3K9 promoter methylation by Jmjd2 demethylases is vital for ESC self-renewal and early development (2016), EMBO J., 35, 1550-1564 .
[Gacek-Matthews 2015] Gacek-Matthews, A.; Noble, L.M.; Gruber, C.; Berger, H.; Sulyok, M.; Marcos, A.T.; Strauss, J.; Andrianopoulos, A. KdmA, a histone H3 demethylase with bipartite function, differentially regulates primary and secondary metabolism in Aspergillus nidulans (2015), Mol. Microbiol., 96, 839-860 .
[Kupershmit 2014] Kupershmit, I.; Khoury-Haddad, H.; Awwad, S.W.; Guttmann-Raviv, N.; Ayoub, N. KDM4C (GASC1) lysine demethylase is associated with mitotic chromatin and regulates chromosome segregation during mitosis (2014), Nucleic Acids Res., 42, 6168-6182 .
[An 2017] An, J.; Xu, J.; Li, J.; Jia, S.; Li, X.; Lu, Y.; Yang, Y.; Lin, Z.; Xin, X.; Wu, M.; Zheng, Q.; Pu, H.; Gui, X.; Li, T.; Lu, D. HistoneH3 demethylase JMJD2A promotes growth of liver cancer cells through up-regulating miR372 (2017), Oncotarget, 8, 49093-49109 .
[Li 2011] Li, W.; Zhao, L.; Zang, W.; Liu, Z.; Chen, L.; Liu, T.; Xu, D.; Jia, J. Histone demethylase JMJD2B is required for tumor cell proliferation and survival and is overexpressed in gastric cancer (2011), Biochem. Biophys. Res. Commun., 416, 372-378 .
[Marmorstein 2009] Marmorstein, R.; Trievel, R.C. Histone modifying enzymes structures, mechanisms, and specificities (2009), Biochim. Biophys. Acta, 1789, 58-68 .
[Li 2009] Li, Q.; Ke, Q.; Costa, M. Alterations of histone modifications by cobalt compounds (2009), Carcinogenesis, 30, 1243-1251 .
[Black 2013] Black, J.C.; Manning, A.L.; Van Rechem, C.; Kim, J.; Ladd, B.; Cho, J.; Pineda, C.M.; Murphy, N.; Daniels, D.L.; Montagna, C.; Lewis, P.W.; Glass, K.; Allis, C.D.; Dyson, N.J.; Getz, G.; Whetstine, J.R. KDM4A lysine demethylase induces site-specific copy gain and rereplication of regions amplified in tumors (2013), Cell, 154, 541-555 .
[Strobl-Mazzulla 2010] Strobl-Mazzulla, P.H.; Sauka-Spengler, T.; Bronner-Fraser, M. Histone demethylase JmjD2A regulates neural crest specification (2010), Dev. Cell, 19, 460-468 .
[Lorbeck 2009] Lorbeck, M.T.; Singh, N.; Zervos, A.; Dhatta, M.; Lapchenko, M.; Yang, C.; Elefant, F. The histone demethylase Dmel\Kdm4A controls genes required for life span and male-specific sex determination in Drosophila (2009), Gene, 450, 8-17 .
[Hillringhaus 2011] Hillringhaus, L.; Yue, W.W.; Rose, N.R.; Ng, S.S.; Gileadi, C.; Loenarz, C.; Bello, S.H.; Bray, J.E.; Schofield, C.J.; Oppermann, U. Structural and evolutionary basis for the dual substrate selectivity of human KDM4 histone demethylase family (2011), J. Biol. Chem., 286, 41616-41625 .
[Tan 2011] Tan, M.K.; Lim, H.J.; Harper, J.W. SCF(FBXO22) regulates histone H3 lysine 9 and 36 methylation levels by targeting histone demethylase KDM4A for ubiquitin-mediated proteasomal degradation (2011), Mol. Cell. Biol., 31, 3687-3699 .
[Couture 2007] Couture, J.; Collazo, E.; Ortiz-Tello, P.A.; Brunzelle, J.S.; Trievel, R.C. Specificity and mechanism of JMJD2A, a trimethyllysine-specific histone demethylase (2007), Nat. Struct. Mol. Biol., 14, 689-695 .
[Ng 2007] Ng, S.S.; Kavanagh, K.L.; McDonough, M.A.; Butler, D.; Pilka, E.S.; Lienard, B.M.; Bray, J.E.; Savitsky, P.; Gileadi, O.; von Delft, F.; Rose, N.R.; Offer, J.; Scheinost, J.C.; Borowski, T.; Sundstrom, M.; Schofield, C.J.; Oppermann, U. Crystal structures of histone demethylase JMJD2A reveal basis for substrate specificity (2007), Nature, 448, 87-91 .
[Lloret-Llinares 2008] Lloret-Llinares, M.; Carre, C.; Vaquero, A.; de Olano, N.; Azorin, F. Characterization of Drosophila melanogaster JmjC+N histone demethylases (2008), Nucleic Acids Res., 36, 2852-2863 .
[Chen 2007] Chen, Z.; Zang, J.; Kappler, J.; Hong, X.; Crawford, F.; Wang, Q.; Lan, F.; Jiang, C.; Whetstine, J.; Dai, S.; Hansen, K.; Shi, Y.; Zhang, G. Structural basis of the recognition of a methylated histone tail by JMJD2A (2007), Proc. Natl. Acad. Sci. USA, 104, 10818-10823 .